hsa-miR-539-3p
Homo sapiens, miRTarBase

Content: experimentally tested microRNA to target interactions; genes are those of the organism named

Repressed targets with strong evidence (2):
- CTBP1 (C-terminal binding protein 1): Luciferase reporter assay, Western blotting, RNA-seq, qRT-PCR; PMID 31933979
- USP13 (ubiquitin specific peptidase 13): Luciferase reporter assay, qRT-PCR, Western blot; PMID 27869170

Weak evidence from HITS-CLIP, PMID 19536157 (7):
ABHD15, RAD50, HOMER2, GRHL1, NIPAL2, NGDN, MTF2

Weak evidence from HITS-CLIP, PMID 21572407 (1):
WDR17

Weak evidence from HITS-CLIP, PMID 22927820 (1):
MKLN1

Weak evidence from HITS-CLIP, PMID 23313552 (3):
SKIL MGAT5 SRSF2

Weak evidence from HITS-CLIP, PMID 23824327 (13):
- AGO3 (argonaute RISC catalytic component 3)
- FASLG (Fas ligand)
- GID4 (GID complex subunit 4 homolog)
- HNRNPC (heterogeneous nuclear ribonucleoprotein C)
- HOXA13 (homeobox A13)
- HS3ST3B1 (heparan sulfate-glucosamine 3-sulfotransferase 3B1)
- IFTAP (intraflagellar transport associated protein)
- QSOX2 (quiescin sulfhydryl oxidase 2)
- SRCAP (Snf2 related CREBBP activator protein)
- SS18 (SS18 subunit of BAF chromatin remodeling complex)
- TAS2R30 (taste 2 receptor member 30)
- UCHL5 (ubiquitin C-terminal hydrolase L5)
- WSCD2 (WSC domain sialate O sulfotransferase 2)

Weak evidence from HITS-CLIP, PMID 24374217 (12):
MTRNR2L2, INTS3, DST, CLTC, TMED10, PTPRS, MTRNR2L8, CAND1, ACTR3B, DDX17, ACTR3C, CANX

Weak evidence from HITS-CLIP, PMID 27418678 (2):
EAF1 RORA

Weak evidence from PAR-CLIP, PMID 20371350 (2):
LINC00598 KANSL1

Weak evidence from PAR-CLIP, PMID 21572407 (5):
- MAML3 (mastermind like transcriptional coactivator 3)
- RPS6KA5 (ribosomal protein S6 kinase A5)
- RTL6 (retrotransposon Gag like 6)
- PANK3 (pantothenate kinase 3)
- RCAN2 (regulator of calcineurin 2)

Weak evidence from PAR-CLIP, PMID 22012620 (2):
- G6PC1 (glucose-6-phosphatase catalytic subunit 1)
- IL5RA (interleukin 5 receptor subunit alpha)

Weak evidence from PAR-CLIP, PMID 22100165 (1):
IDS

Weak evidence from PAR-CLIP, PMID 23446348 (7):
- NRF1 (nuclear respiratory factor 1)
- FOCAD (focadhesin)
- LNPEP (leucyl and cystinyl aminopeptidase)
- TCF7L2 (transcription factor 7 like 2)
- ANKRD33B (ankyrin repeat domain 33B)
- GAS1 (growth arrest specific 1)
- RTP4 (receptor transporter protein 4)

Weak evidence from PAR-CLIP, PMID 23592263 (7):
- MRI1 (methylthioribose-1-phosphate isomerase 1)
- PCGF3 (polycomb group ring finger 3)
- ARID1A (AT-rich interaction domain 1A)
- TESK2 (testis associated actin remodelling kinase 2)
- KPNA2 (karyopherin subunit alpha 2)
- RREB1 (ras responsive element binding protein 1)
- SMIM13 (small integral membrane protein 13)

Weak evidence from PAR-CLIP, PMID 24398324 (1):
- NAPEPLD (N-acyl phosphatidylethanolamine phospholipase D)

Weak evidence from PAR-CLIP, PMID 26701625 (1):
- IFNLR1 (interferon lambda receptor 1)

Weak evidence from PAR-CLIP, PMID 27292025 (1):
- ANKRD62 (ankyrin repeat domain 62)
